A compound

## Properties
* Formula: C27H42N7O18P3S
* Exact mass: 877.1520
* Mol weight: 877.65

## Reactions
* this compound + NADP+ + H2O <=> 3,4-Didehydroadipyl-CoA + NADPH + H+ (R09554, EC 1.2.1.77)
* 2,3-Epoxy-2,3-dihydrobenzoyl-CoA + 2 H2O <=> this compound + Formate (R09556, EC 4.1.2.44)

## Pathways
* Benzoate degradation (map00362)
* Microbial metabolism in diverse environments (map01120)

The compound described above: 3,4-Didehydroadipyl-CoA semialdehyde
KEGG compound C19683
Also called: cis-3,4-Dehydroadipyl-CoA semialdehyde; (3Z)-6-Oxohex-3-enoyl-CoA

## Cross-references
* PubChem: 135626151
